Kinetic measurements of one enzymatic reaction
Lactococcus lactis subsp. lactis bv. Diacetylactis: Aminopeptidases (EC 3.4.11), pepT (Q76HM5). Source: Characterization and kinetic analysis of enzyme-substrate recognition by three recombinant lactococcal tripeptidases (PMID 15752689).
  forward direction; rate law Michaelis-Menten; recombinant; pH 7.5, 37 °C; Km(Gly-Gly-Gly) 0.012 ± 0.0015 M, kcat/Km(Gly-Gly-Gly) 4.18e+04 M^-1 s^-1, kcat 502 ± 30 s^-1

Reaction: H2O + Gly-Gly-Gly <-> Glycine + Gly-Gly (SABIO-RK)